EC 2.3.1.B36: glycerophosphocholine O-acyltransferase (BRENDA)
Class: Transferases > Acyltransferases > Transferring groups other than aminoacyl groups
Synonyms: acyl-CoA:glycerophosphocholine acyltransferase, GPCAT
MetaCyc pathways: phosphatidylcholine biosynthesis VII

Protein:
- Arabidopsis thaliana, Brassica napus, Carthamus tinctorius, Crambe hispanica subsp. abyssinica, Ricinus communis, Ulmus glabra [Lager 2015]
- GPC1 (A0A078H868); Brassica napus [Glab 2016]
- GPC1 (B9RK42); Ricinus communis [Glab 2016]
- GPC1 (P48236); Saccharomyces cerevisiae, Saccharomyces cerevisiae ATCC 204508 [Glab 2016]
- GPC1 (Q9FJB4); Arabidopsis thaliana [Glab 2016]

Natural substrates and products:
- acyl-CoA + glycerophosphocholine -> CoA + 1-acyl-sn-glycero-3-phosphocholine; Arabidopsis thaliana, Brassica napus, Ricinus communis, Carthamus tinctorius, Crambe hispanica subsp. abyssinica, Ulmus glabra, Saccharomyces cerevisiae, Saccharomyces cerevisiae ATCC 204508 [Lager 2015, Glab 2016]
- palmitoyl-CoA + glycerophosphocholine -> CoA + 1-palmitoyl-sn-glycero-3-phosphocholine; Arabidopsis thaliana, Brassica napus [Glab 2016]

Substrates and products:
- acyl-CoA substrate specificty of GCP1p with glycerophosphocholine, overview; Ricinus communis [Glab 2016]
- lysolipids can also serve as acyl donor substrates for ScGPCAT (Gpc1p) activity. ScGPCAT acyl-CoA substrate specificity and transacylation activity of GPCAT, overview; Saccharomyces cerevisiae, Saccharomyces cerevisiae ATCC 204508 [Glab 2016]
- 1-oleoyl-sn-glycero-3-phosphatidic acid + glycerophosphocholine -> glycero-3-phosphatidic acid + 1-oleoyl-sn-glycero-3-phosphocholine (very low activity compared to lysphosphatidylcholine); Saccharomyces cerevisiae [Glab 2016]
- 1-oleoyl-sn-glycero-3-phosphocholine + glycerophosphocholine -> glycero-3-phosphocholine + 1-oleoyl-sn-glycero-3-phosphocholine (best lysolipid substrate); Saccharomyces cerevisiae [Glab 2016]
- 1-oleoyl-sn-glycero-3-phosphoethanolamine + glycerophosphocholine -> glycero-3-phosphoethanolamine + 1-oleoyl-sn-glycero-3-phosphocholine (moderate activity compared to lysphosphatidylcholine); Saccharomyces cerevisiae [Glab 2016]
- 1-oleoyl-sn-glycero-3-phosphoserine + glycerophosphocholine -> glycero-3-phosphoserine + 1-oleoyl-sn-glycero-3-phosphocholine (low activity compared to lysphosphatidylcholine); Saccharomyces cerevisiae [Glab 2016]
- linolenoyl-CoA + glycerophosphocholine -> CoA + 1-linolenoyl-sn-glycero-3-phosphocholine (best substrate); Arabidopsis thaliana, Brassica napus, Ricinus communis, Carthamus tinctorius, Crambe hispanica subsp. abyssinica, Ulmus glabra [Lager 2015]
- linolenoyl-CoA + glycerophosphocholine -> CoA + 1-linolenoyl-sn-glycero-3-phosphocholine (high activity); Saccharomyces cerevisiae, Ricinus communis, Saccharomyces cerevisiae ATCC 204508 [Glab 2016]
- linoleoyl-CoA + glycerophosphocholine -> CoA + 1-linoleoyl-sn-glycero-3-phosphocholine; Arabidopsis thaliana, Brassica napus, Ricinus communis, Carthamus tinctorius, Crambe hispanica subsp. abyssinica, Ulmus glabra [Lager 2015]
- linoleoyl-CoA + glycerophosphocholine -> CoA + 1-linoleoyl-sn-glycero-3-phosphocholine (high activity); Saccharomyces cerevisiae, Ricinus communis, Saccharomyces cerevisiae ATCC 204508 [Glab 2016]
- oleoyl-CoA + glycerophosphocholine -> CoA + 1-oleoyl-sn-glycero-3-phosphocholine (high activity); Ricinus communis [Glab 2016]
- oleoyl-CoA + glycerophosphocholine -> CoA + 1-oleoyl-sn-glycero-3-phosphocholine (moderate activity); Saccharomyces cerevisiae [Glab 2016]
- oleoyl-CoA + glycerophosphoethanolamine -> CoA + 1-oleoyl-sn-glycero-3-phosphoethanolamine (enzyme Gpc1p also catalyzes the acylation of GPE with acyl-CoA, with about one third of activity compared to glycerophosphocholine); Saccharomyces cerevisiae [Glab 2016]
- palmitoleoyl-CoA + glycerophosphocholine -> CoA + 1-palmitoleoyl-sn-glycero-3-phosphocholine (moderate activity); Saccharomyces cerevisiae, Ricinus communis [Glab 2016]
- palmitoyl-CoA + glycerophosphocholine -> CoA + 1-palmitoyl-sn-glycero-3-phosphocholine (high activity, best substrate); Saccharomyces cerevisiae, Ricinus communis, Saccharomyces cerevisiae ATCC 204508 [Glab 2016]
- palmitoyl-CoA + glycerophosphocholine -> CoA + 1-palmitoyl-sn-glycero-3-phosphocholine (radioactive assay with [14C]16:0-CoA); Arabidopsis thaliana, Brassica napus, Ricinus communis, Carthamus tinctorius, Crambe hispanica subsp. abyssinica, Ulmus glabra [Lager 2015]
- ricinoleoyl-CoA + glycerophosphocholine -> CoA + 1-ricinoleoyl-sn-glycero-3-phosphocholine (high activity); Saccharomyces cerevisiae [Glab 2016]
- ricinoleoyl-CoA + glycerophosphocholine -> CoA + 1-ricinoleoyl-sn-glycero-3-phosphocholine (moderate activity); Ricinus communis [Glab 2016]
- stearoyl-CoA + glycerophosphocholine -> CoA + 1-stearoyl-sn-glycero-3-phosphocholine; Arabidopsis thaliana, Brassica napus, Ricinus communis, Carthamus tinctorius, Crambe hispanica subsp. abyssinica, Ulmus glabra [Lager 2015]
- stearoyl-CoA + glycerophosphocholine -> CoA + 1-stearoyl-sn-glycero-3-phosphocholine (moderate activity); Saccharomyces cerevisiae, Ricinus communis [Glab 2016]

Specific activity:
- 0.032 µmol/min/mg (pH 7.2, 30°C, with substrates palmitoyl-CoA and glycerophosphocholine); Brassica napus [Glab 2016]
- 0.038 µmol/min/mg (about, pH 7.2, 30°C, with substrates palmitoyl-CoA and glycerophosphocholine); Ricinus communis [Glab 2016]
- 0.052 µmol/min/mg (pH 7.2, 30°C, with substrates palmitoyl-CoA and glycerophosphocholine); Arabidopsis thaliana [Glab 2016]
- 0.086 µmol/min/mg (pH 7.2, 30°C, with substrates palmitoyl-CoA and glycerophosphocholine); Saccharomyces cerevisiae [Glab 2016]

Function:
- GPCAT enzyme activity in microsomal membrane preparations from Arabidopsis thaliana roots and leaves occurs at much lower activity level compared to oil seed membranes, e.g. from safflower (Carthamus tinctorius), castor bean (Ricinus communis), elm (Ulmus glabra), and rape seed (Brassica napus); Arabidopsis thaliana [Lager 2015]
- GPCAT enzyme activity in microsomal membrane preparations from Brassica napus oil seeds occurs at about 50% lower activity level compared to oil seed membranes from safflower (Carthamus tinctorius), castor bean (Ricinus communis), and elm (Ulmus glabra); Brassica napus [Lager 2015]
- GPCAT enzyme activity in microsomal membrane preparations from Crambe abyssinica oil seeds occurs at much lower activity level compared to oil seed membranes from safflower (Carthamus tinctorius), castor bean (Ricinus communis), and elm (Ulmus glabra); Crambe hispanica subsp. abyssinica [Lager 2015]
- evolution (evolution of the GPCAT family in eukaryotes, phylogenetic tree, evolutionary analysis, overview. GPCAT does not show any significant homology to other known acyl transferases and constitutes an enzyme family on its own with homologues represented in major eukaryotic organism groups but absent in prokaryotes); Saccharomyces cerevisiae, Arabidopsis thaliana, Ricinus communis, Brassica napus [Glab 2016]
- metabolism (the enzyme provides a distinct route of resynthesising phosphatidylcholine via lysophosphatidylcholine after its deacylation. This route does not require the degradation of the glycerophosphocholine into free choline, the activation of choline to CDP-choline, nor the utilization of CDP-choline by the CDP-choline:diacylglycerol cholinephosphotransferase. GPCAT activity plays a ubiquitous role inplant lipid metabolism); Carthamus tinctorius [Lager 2015]
- metabolism (the enzyme provides a novel route of resynthesising phosphatidylcholine via lysophosphatidylcholine after its deacylation. This route does not require the degradation of the glycerophosphocholine into free choline, the activation of choline to CDP-choline, nor the utilization of CDP-choline by the CDP-choline:diacylglycerol cholinephosphotransferase. GPCAT activity plays a ubiquitous role inplant lipid metabolism); Arabidopsis thaliana, Brassica napus, Ricinus communis, Crambe hispanica subsp. abyssinica, Ulmus glabra [Lager 2015]
- physiological function (cellular role for Gpc1p in the synthesis of phosphocholine via acylation of GPC. GPCAT is also unique in that it has, in addition to acyl-CoA acyltransferase activity, LPC:GPC transacylase activity); Saccharomyces cerevisiae, Arabidopsis thaliana, Ricinus communis, Brassica napus [Glab 2016]
- physiological function (glycerophosphocholine:acyl-CoA acyltransferase (GPCAT) activity provides a distinct direct route of phosphatidylcholine resynthesis via lysophosphatidylcholine following its deacylation. GPCAT and not acyl-CoA:lysophosphatidylcholine acyltransferase (LPCAT) is the limiting step in the formation of phosphatidylcholine); Brassica napus [Lager 2015]
- physiological function (glycerophosphocholine:acyl-CoA acyltransferase (GPCAT) activity provides a distinct direct route of phosphatidylcholine resynthesis via lysophosphatidylcholine following its deacylation. GPCAT and not acyl-CoA:lysophosphatidylcholine acyltransferase (LPCAT), which is catalyzing the next step in the pathway, is the limiting step in the formation of phosphatidylcholine); Arabidopsis thaliana, Ricinus communis, Carthamus tinctorius, Crambe hispanica subsp. abyssinica, Ulmus glabra [Lager 2015]

Localisation:
- membrane; Arabidopsis thaliana, Brassica napus, Ricinus communis, Carthamus tinctorius, Crambe hispanica subsp. abyssinica, Ulmus glabra [Lager 2015]
- membrane (Gpc1p is an intergral membrane protein); Arabidopsis thaliana, Ricinus communis, Brassica napus [Glab 2016]
- membrane (Gpc1p is an intergral membrane protein with eight transmembrane helices); Saccharomyces cerevisiae [Glab 2016]
- microsome; Arabidopsis thaliana, Brassica napus, Ricinus communis, Carthamus tinctorius, Crambe hispanica subsp. abyssinica, Ulmus glabra, Saccharomyces cerevisiae [Lager 2015, Glab 2016]
- microsome (microsomal preparations from castor bean seeds have high GPCAT activity); Ricinus communis [Glab 2016]

Source tissue:
- leaf; Arabidopsis thaliana [Lager 2015]
- root; Arabidopsis thaliana [Lager 2015]
- seed; Brassica napus [Glab 2016]
- seed (developing); Brassica napus, Ricinus communis, Carthamus tinctorius, Crambe hispanica subsp. abyssinica, Ulmus glabra [Lager 2015]

Variants:
- plant homologues of GPC1 catalyze acyl-CoA-dependent acylation of GPC when expressed in yeast. Identification of a deletion strain lacking GPCAT activity, but exhibiting glycerol 3-phosphate (G3P) acylation. The identified strain bears a deletion in ORF YGR149W encoding GPC1. Wild-type GPC1 complements the deletion strain; Saccharomyces cerevisiae [Glab 2016]

Subunits:
- x * 52000, SDS-PAGE; Saccharomyces cerevisiae [Glab 2016]

pH optimum:
- 7.2 (assay at); Arabidopsis thaliana, Brassica napus, Ricinus communis, Carthamus tinctorius, Crambe hispanica subsp. abyssinica, Ulmus glabra, Saccharomyces cerevisiae [Lager 2015, Glab 2016]

Temperature optimum:
- 30 °C (assay at); Arabidopsis thaliana, Brassica napus, Ricinus communis, Carthamus tinctorius, Crambe hispanica subsp. abyssinica, Ulmus glabra, Saccharomyces cerevisiae [Lager 2015, Glab 2016]

Cloning:
- gene GPC1 or At5g35460, sequence comparisons, functional recombinant expression in Saccharoymces cerevisiae; Arabidopsis thaliana [Glab 2016]
- gene GPC1 or BnaA04g07370D, sequence comparisons, functional recombinant expression in Saccharoymces cerevisiae; Brassica napus [Glab 2016]
- gene GPC1 or XM_002514040, sequence comparisons, functional recombinant expression in Saccharoymces cerevisiae; Ricinus communis [Glab 2016]
- gene GPC1 or YGR149W, sequence comparisons; Saccharomyces cerevisiae [Glab 2016]

Names used:
- acyl-CoA:glycerophosphocholine acyltransferase; Arabidopsis thaliana, Brassica napus, Ricinus communis, Crambe hispanica subsp. abyssinica [Lager 2015]
- AtGPCAT; Arabidopsis thaliana [Glab 2016]
- BnGPCAT; Brassica napus [Glab 2016]
- glycerophosphocholine acyltransferase; Saccharomyces cerevisiae, Arabidopsis thaliana, Ricinus communis, Brassica napus [Glab 2016]
- glycerophosphocholine acyltransferase 1 (UniProt); Saccharomyces cerevisiae, Arabidopsis thaliana, Ricinus communis, Brassica napus [Glab 2016]
- GPC1 (gene name, UniProt); Saccharomyces cerevisiae, Arabidopsis thaliana, Ricinus communis, Brassica napus [Glab 2016]
- Gpc1p; Saccharomyces cerevisiae, Arabidopsis thaliana, Ricinus communis, Brassica napus [Glab 2016]
- GPCAT; Arabidopsis thaliana, Brassica napus, Ricinus communis, Carthamus tinctorius, Crambe hispanica subsp. abyssinica, Ulmus glabra, Saccharomyces cerevisiae [Lager 2015, Glab 2016]
- RcGPCAT; Ricinus communis [Glab 2016]
- ScGPCAT; Saccharomyces cerevisiae [Glab 2016]

References:
[Lager 2015] Lager, I.; Glab, B.; Eriksson, L.; Chen, G.; Banas, A.; Stymne, S. Novel reactions in acyl editing of phosphatidylcholine by lysophosphatidylcholine transacylase (LPCT) and acyl-CoA:glycerophosphocholine acyltransferase (GPCAT) activities in microsomal preparations of plant tissues (2015), Planta, 241, 347-358.
[Glab 2016] Glab, B.; Beganovic, M.; Anaokar, S.; Hao, M.S.; Rasmusson, A.G.; Patton-Vogt, J.; Banas, A.; Stymne, S.; Lager, I. Cloning of glycerophosphocholine acyltransferase (GPCAT) from fungi and plants a novel enzyme phosphatidylcholine synthesis (2016), J. Biol. Chem., 291, 25066-25076 .